Figure illustrates the JAK/STAT signaling pathway and its role in cancer progression, highlighting its influence on tumor invasion, progression, autophagy, and apoptosis
JAK-STAT Signaling in Autoimmunity and Cancer. Sana Parveen, et al. Immunotargets Ther. 2025;14(NA). PMC12080488, F4

The figure illustrates the JAK/STAT signaling pathway and its role in cancer progression, highlighting its influence on tumor invasion, progression, autophagy, and apoptosis. This pathway promotes tumor invasion by regulating factors like ZEB1, JUNB, TWIST-1, and MMP, and supports EMT via IL-6 and SNAIL. The JAK/STAT pathway also inhibits autophagy and apoptosis, contributing to tumor survival and progression. Key factors like p16, p21, p53, and Bcl-xl are involved in these processes

Possible Homo sapiens genes, matched automatically to the figure's text: STAT3, ZEB1, IL6, JUNB, TWIST1, GSK3B
